Increase, Oxidative Stress leads to Activation, Dll4-Notch pathway
Key event relationship 3281, AOP-Wiki
Upstream event: Increase, Oxidative Stress
Downstream event: Activation, Dll4-Notch pathway

Part of:
- The AOP framework on ROS-mediated oxidative stress induced vascular disrupting effects (AOP 511)